EC 5.3.1.36: D-apiose isomerase

Class: Isomerases (EC 5.-.-.-) > Intramolecular oxidoreductases (EC 5.3.-.-) > Interconverting aldoses and ketoses (EC 5.3.1.-)
Reaction catalysed:
- aldehydo-D-apiose = apulose
Rhea reactions: aldehydo-D-apiose = apulose (RHEA:56996)
Comments:
- The enzyme, characterized from several bacterial species, is involved in a catabolic pathway for D-apiose.
Cofactors recorded on its proteins: Mg(2+) (1)
Pathways recorded on its proteins:
- Carbohydrate metabolism (1)

Swiss-Prot proteins (1 in 1 organisms):
- Pectobacterium atrosepticum (strain SCRI 1043 / ATCC BAA-672) (Erwinia carotovora subsp. atroseptica): apsI (Q6D5T7)
